Protein lipoylation via endogenous pathway in Mycobacterium leprae (strain Br4923)

Class: Protein modification

Sub-pathway: protein N(6)-(lipoyl)lysine from octanoyl-[acyl-carrier-protein]
Step 1 of 2: Octanoyltransferase, gene lipB (MLBr00859), UniProt B8ZQK0, EC 2.3.1.181
  octanoyl-[ACP] + L-lysyl-[protein] = N(6)-octanoyl-L-lysyl-[protein] + holo-[ACP] + H(+) [RHEA:17665]
  Location: Cytoplasm
  Evidence for the pathway: by sequence model
Step 2 of 2: Lipoyl synthase, gene lipA (MLBr00858), UniProt B8ZQJ9, EC 2.8.1.8
  [[Fe-S] cluster scaffold protein carrying a second [4Fe-4S](2+) cluster] + N(6)-octanoyl-L-lysyl-[protein] + 2 oxidized [2Fe-2S]-[ferredoxin] + 2 S-adenosyl-L-methionine + 4 H(+) = [[Fe-S] cluster scaffold protein] + N(6)-[(R)-dihydrolipoyl]-L-lysyl-[protein] + 4 Fe(3+) + 2 hydrogen sulfide + 2 5'-deoxyadenosine + 2 L-methionine + 2 reduced [2Fe-2S]-[ferredoxin] [RHEA:16585]
  Cofactors: [4Fe-4S] cluster
  Location: Cytoplasm
  Function: Catalyzes the radical-mediated insertion of two sulfur atoms into the C-6 and C-8 positions of the octanoyl moiety bound to the lipoyl domains of lipoate-dependent enzymes, thereby converting the octanoylated domains into lipoylated derivatives.
  Evidence for the pathway: by sequence model
